# Aldosterone antagonist
KEGG drug group DG01676
Also called: Spironolactone derivative

## Class
- Cardiovascular agent
- DG03231  Antihypertensive

## Members
- D00443  Spironolactone (JP19/USP/INN)  <JP/US>
- D01943  Canrenoate potassium (USAN); Potassium canrenoate (JP19)  <JP>
- D03363  Canrenone (USAN)
- D01115  Eplerenone (JP19/USAN/INN)  <JP/US>
- D10633  Finerenone (JAN/USAN/INN)  <JP/US>
- D03917  Drospirenone (JAN/USP/INN)  <JP/US>
- D10892  Esaxerenone (JAN/INN)  <JP>
- D03792  Dicirenone (USAN)
- D05020  Mexrenoate potassium (USAN)
- D05640  Prorenoate potassium (USAN/INN)
- D05912  Spiroxasone (USAN/INN)
